Protoheme biosynthesis in Gillisella ampelina (strain ATCC BAA-846 / DSM 112012 / S4) (Agrobacterium vitis)

Class: Porphyrin-containing compound metabolism

Sub-pathway: protoheme from protoporphyrin-IX
Step 1 of 1: Ferrochelatase, gene hemH (Avi_3712), UniProt B9JS40, EC 4.98.1.1
  heme b + 2 H(+) = protoporphyrin IX + Fe(2+) [RHEA:22584]
  Location: Cytoplasm
  Function: Catalyzes the ferrous insertion into protoporphyrin IX.
  Evidence for the pathway: by sequence model
